Pentose phosphate pathway in Hanseniaspora uvarum (Yeast) (Kloeckera apiculata)

Class: Carbohydrate degradation

Sub-pathway: D-ribulose 5-phosphate from D-glucose 6-phosphate (oxidative stage)
Step 1 of 3: Glucose-6-phosphate 1-dehydrogenase, gene ZWF1, UniProt A0A1E5S1A9, EC 1.1.1.49
  D-glucose 6-phosphate + NADP(+) => 6-phospho-D-glucono-1,5-lactone + NADPH + H(+) [RHEA:15841] PMID:38397078
  Function: Catalyzes the rate-limiting step of the oxidative pentose-phosphate pathway, which represents a route for the dissimilation of carbohydrates besides glycolysis. The main function of this enzyme is to provide reducing power (NADPH) and pentose phosphates for fatty acid and nucleic acid synthesis (PubMed:38397078). The G6PDH activity is required to cope with hydrogen peroxide and potassium bisulfite stresses and plays a role in adaptation to conditions used in wine fermentations (PubMed:38397078).
  Evidence for the pathway: curator inference (PMID:38397078)
